MNXR99852: Glycerol-2-phosphate phosphatase

Reaction: glycerol 2-phosphate (MNXM2527) + H2O (WATER) = glycerol (MNXM89612) + phosphate (MNXM9)
Mass and charge balanced.
EC numbers: 3.1.3.1 (alkaline phosphatase); 3.1.3.19 (glycerol-2-phosphatase); 3.1.3.2 (acid phosphatase); 3.1.3.25 (inositol-phosphate phosphatase); 3.1.3.29 (N-acylneuraminate-9-phosphatase)

The same reaction in each source database:
- BiGG G2PP (Glycerol-2-phosphate phosphatase): Glycerol + Phosphate = Glycerol 2-phosphate + H2O H2O
- BiGG G2PPpp (Glycerol 2-phosphate phosphatase (periplasmic)): Glycerol + Phosphate = Glycerol 2-phosphate + H2O H2O
- KEGG R01043 (glycerol-2-phosphate phosphohydrolase): Glycerol 2-phosphate + H2O <=> Glycerol + Orthophosphate
- MetaCyc GLYCEROL-2-PHOSPHATASE-RXN: glycerol 2-phosphate + H2O => glycerol + phosphate
- Rhea 13105: glycerol 2-phosphate + H2O = glycerol + phosphate
- SABIO-RK 1325: H2O + Glycerol 2-phosphate = Phosphate + Glycerol
- ModelSEED rxn00766 (Glycerol-2-phosphate phosphohydrolase; 2-glycerophosphatase; R01043; beta-glycerophosphatase; beta-glycerophosphate phosphatase; glycerol 2-phosphate phosphatase; glycerol-2-phosphatase; glycerol-2-phosphate phosphohydrolase): H2O + Glycerol 2-phosphate = Phosphate + Glycerol
- ModelSEED rxn29963 (glycerol 2-phosphate phosphatase (periplasmic); 2-glycerophosphatase; G2PPpp; Glycerol-2-phosphate phosphohydrolase; beta-glycerophosphatase; beta-glycerophosphate phosphatase; glycerol 2-phosphate phosphatase; glycerol-2-phosphatase; glycerol-2-phosphate phosphohydrolase): H2O + Glycerol 2-phosphate = Phosphate + Glycerol
